Organic solute transporter subunit alpha (gene SLC51A, UniProt Q86UW1, HMDBP12660); also called OST-alpha, Solute carrier family 51 subunit alpha

Organism: Homo sapiens
Specific function: Essential component of the Ost-alpha/Ost-beta complex, a heterodimer that acts as the intestinal basolateral transporter responsible for bile acid export from enterocytes into portal blood. Efficiently transports the major species of bile acids.
Domains: Solute_trans_a (PF03619)

Associated metabolites:
Bile acid

Pathways:
Bile secretion (map04976)

Gene Ontology:
Biological process: bile acid and bile salt transport; bile acid secretion
Cellular component: protein-containing complex; endoplasmic reticulum membrane; integral to membrane; plasma membrane; basolateral plasma membrane
Molecular function: protein homodimerization activity; protein heterodimerization activity; bile acid transmembrane transporter activity

References:
PMID 14702039, PMID 16317684, PMID 12719432, PMID 16269519, PMID 16251721